Photochemical and Electrochemical Applications of Proton-Coupled Electron Transfer in Organic Synthesis
Photochemical and Electrochemical Applications of Proton-Coupled Electron Transfer in Organic Synthesis. Philip R. D. Murray, et al. Chem Rev. 2022 Jan 26;122(2):2017-2291. PMC8796287, F4

(A) Square scheme representation of PCET mechanisms available for the cleavage of an E–H bond. The stepwise transfer of electrons and protons are shown on the edges of the square. The concerted transfer of the electron and proton via concerted PCET is shown along the diagonal. (B) Reaction coordinate of stepwise vs concerted PCET mechanisms. Stepwise PCET generates high-energy charged intermediates which are avoided in a concerted PCET pathway.
